Relations of Homo sapiens CARNMT1 in Comparative Toxicogenomics Database, through Pathway Commons

CARNMT1 is affected by (-)-epigallocatechin 3-gallate [PMID 22079256]; 17beta-estradiol [PMID 31614463]; N(alpha)-methyl-L-tryptophan [PMID 31054353]; aflatoxin B1 [PMID 27153756]; atrazine [PMID 22378314]; benzo[a]pyrene diol epoxide I [PMID 19150397]; doxorubicin [PMID 28608983, 29803840]; ethyl methanesulfonate [PMID 23649840]; formaldehyde [PMID 23649840]; glycidyl methacrylate [PMID 36641056]; methyl methanesulfonate [PMID 23649840]; methylmercury chloride [PMID 23179753]; ozone [PMID 35430440]; paracetamol [PMID 21420995]; potassium chromate [PMID 22079256]; quercetin [PMID 21632981]; quinolin-8-ol [PMID 21632981]; urethane [PMID 28818685].